Reaction: CDP (MNXM1102191) + H(+) (MNXM1) + D-sedoheptulose 1,7-bisphosphate (MNXM507505) = CTP (MNXM1103718) + D-sedoheptulose 7-phosphate (MNXM733314)
Mass and charge balanced.
Compounds:
- CDP (MNXM1102191; chebi:58069), C9H12N3O11P2, charge -3, SMILES NC1=NC(=O)N([C@@H]2O[C@H](COP(=O)([O-])OP(=O)([O-])[O-])[C@@H](O)[C@H]2O)C=C1
- H(+) (MNXM1; mnx:PROTON), H, charge 1, SMILES [H+]
- D-sedoheptulose 1,7-bisphosphate (MNXM507505; chebi:58335), C7H12O13P2, charge -4, SMILES O=C(COP(=O)([O-])[O-])[C@@H](O)[C@H](O)[C@H](O)[C@H](O)COP(=O)([O-])[O-]
- CTP (MNXM1103718; chebi:37563), C9H12N3O14P3, charge -4, SMILES NC1=NC(=O)N([C@@H]2O[C@H](COP(=O)([O-])OP(=O)([O-])OP(=O)([O-])[O-])[C@@H](O)[C@H]2O)C=C1
- D-sedoheptulose 7-phosphate (MNXM733314; chebi:57483), C7H13O10P, charge -2, SMILES O=C(CO)[C@@H](O)[C@H](O)[C@H](O)[C@H](O)COP(=O)([O-])[O-]

The same reaction in each source database:
- ModelSEED: CTP + Sedoheptulose7-phosphate = H+ + CDP + Sedoheptulose 1,7-bisphosphate
- VMH: CTP + Sedoheptulose 7-phosphate => h + CDP + Sedoheptulose 1,7-bisphosphate

Names: CTP:Sedoheptulose 7-phosphate 1-phosphotransferase; 6-phosphofructokinase
EC numbers: 2.7.1.11 (6-phosphofructokinase)
Source identifiers: ModelSEED rxn01346, VMH S7P1K
MetaNetX MNXR134290
